ModelSEED biochemistry: EC 2.4.1 (part 9 of 14)

1594 reactions.

unnamed reaction (rxn41982): GDP-beta-L-fucose + CPD-19517 <=> GDP + H+ + VIM-2. EC 2.4.1.152; MetaCyc RXN-18260
UDP-N-acetyl-D-glucosamine:dolichyl-phosphate alpha-N-acetyl-D-glucosaminyltransferase (rxn05917): UDP-N-acetylglucosamine + Dolichyl phosphate <=> UDP + Dolichyl N-acetyl-alpha-D-glucosaminyl phosphate. EC 2.4.1.153; KEGG R01008; Rhea 14693, 14694, 14695, 14696; also called UDP-N-acetyl-D-glucosamine:dolichyl-phosphate; alpha-N-acetyl-D-glucosaminyltransferase
dolichyl phosphate N-acetylglucosaminyltransferase (rxn17532): UDP-N-acetylglucosamine + H+ + DOLICHOLP <=> UDP + Dolichyl N-acetyl-alpha-D-glucosaminyl phosphate. EC 2.4.1.153; MetaCyc 2.4.1.153-RXN; also called UDP-N-acetyl-D-glucosamine:dolichyl-phosphate alpha-N-acetyl-D-glucosaminyltransferase; UDP-N-acetylglucosamine-dolichol phosphate N-acetylglucosaminyltransferase; dolichyl phosphate acetylglucosaminyltransferase; dolichyl-phosphate alpha-N-acetylglucosaminyltransferase; not balanced as written (MI:C:-55/H:-89|CI:-1)
unnamed reaction (rxn45664): UDP-N-acetylglucosamine + DOLICHOLP <=> UDP + Dolichyl-beta-GlcNAc-P. EC 2.4.1.153; MetaCyc 2.4.1.153-RXN
UDP-N-acetyl-D-glucosamine:6-[2-(N-acetyl-beta-D-glucosaminyl)-alpha-D-mannosyl]-glycoprotein 6-beta-N-acetyl-D-glucosaminyltransferase (rxn03187): UDP-N-acetylglucosamine + 6-(2-[N-Acetyl-beta-D-glucosaminyl]-alpha-D-mannosyl)-beta-D- mannosyl-R <=> UDP + H+ + 6-(2,6-Bis[N-acetyl-beta-D-glucosaminyl]-alpha-D-mannosyl)-beta-D- mannosyl-R. EC 2.4.1.155; KEGG R04665; also called 6-beta-N-acetyl-D-glucosaminyltransferase; UDP-N-acetyl-D-glucosamine:6-[2-(N-acetyl-beta-D-glucosaminyl)-; alpha-D-mannosyl]-glycoprotein
alpha-mannoside beta-1,6-N-acetylglucosaminyltransferase (rxn17533): UDP-N-acetylglucosamine + 6-2-N-ACETYL-ETCETERA-MANNOSYL-R <=> UDP + 6-26-BISN-ACETYL-ETCETERA-MANNOSYL-R. EC 2.4.1.155; MetaCyc 2.4.1.155-RXN; also called GnTV; N-acetylglucosaminyltransferase V; UDP-N-acetyl-D-glucosamine:6-[2-(N-acetyl-beta-D-glucosaminyl)-alpha-D-mannosyl]-glycoprotein 6-beta-N-acetyl-D-glucosaminyltransferase; UDP-N-acetylglucosamine:alpha-mannoside-beta1,6 N-acetylglucosaminyltransferase; not balanced as written (MI:C:-3/H:-5/N:-1/O:-1/R:-2|CI:-2)
unnamed reaction (rxn44302): UDP-N-acetylglucosamine + 24-2-N-linked-Glycan <=> UDP + H+ + 24-26-N-linked-Glycan. EC 2.4.1.155; MetaCyc 2.4.1.155-RXN
UDPgalactose:indol-3-ylacetyl-myo-inositol 5-O-D-galactosyltransferase (rxn03010): UDP-galactose + Indole-3-acetyl-myo-inositol <=> UDP + H+ + 5-O-(Indol-3-ylacetyl-myo-inositol) D-galactoside. EC 2.4.1.156; dG'0 -0.9 +/- 0.6 kcal/mol (eQuilibrator); KEGG R04334; MetaCyc 2.4.1.156-RXN; also called 5-O-D-galactosyltransferase; UDP-alpha-D-galactose:(indol-3-yl)acetyl-myo-inositol 5-O-D-galactosyltransferase; UDP-galactose:(indol-3-yl)acetyl-myo-inositol 5-O-D-galactosyltransferase; UDP-galactose:indol-3-ylacetyl-myo-inositol 5-O-D-galactosyltransferase
unnamed reaction (rxn42307): Indole-3-acetyl-myo-inositol + UDP-D-galactopyranose <=> UDP + H+ + 5-O-(Indol-3-ylacetyl-myo-inositol) D-galactoside. EC 2.4.1.156; dG'0 -1.5 +/- 0.5 kcal/mol (eQuilibrator); MetaCyc 2.4.1.156-RXN
UDPglucose:1,2-diacylglycerol 3-D-glucosyltransferase (rxn06219): UDP-glucose + 1,2-Diacyl-sn-glycerol <=> UDP + H+ + Glcbeta1->3acyl2Gro. EC 2.4.1.157, 2.4.1.336; KEGG R02689; MetaCyc RXN-16648; also called UDP-glucose diacylglycerol glucosyltransferase
UDP-glucose-diacylglycerol glucosyltransferase (rxn17534): 1,2-Diacyl-sn-glycerol + UDP-GLUCOSE <=> UDP + H+ + CPD-168. EC 2.4.1.157; MetaCyc 2.4.1.157-RXN; also called 1,2-diacylglycerol 3-glucosyltransferase; UDP-glucose:1,2-diacyl-sn-glycerol 3-D-glucosyltransferase; UDP-glucose:1,2-diacylglycerol 3-D-glucosyltransferase; UDP-glucose:1,2-diacylglycerol glucosyltransferase
UDPglucose:13-hydroxydocosanoate 13-beta-D-glucosyltransferase (rxn02880): UDP-glucose + 13-Hydroxydocosanoate <=> UDP + H+ + 13-beta-D-Glucosyloxydocosanoate. EC 2.4.1.158; dG'0 -2.0 +/- 0.6 kcal/mol (eQuilibrator); KEGG R04127; MetaCyc HYDROXYDOCOSANOATE-TRANS-RXN; Rhea 22316, 22317, 22318, 22319; also called 13-glucosyloxydocosanoate 2'-beta-glucosyltransferase; 13-hydroxydocosanoate 13-beta-glucosyltransferase; UDP-glucose-13-hydroxydocosanoate glucosyltransferase; UDP-glucose:13-hydroxydocosanoate 13-beta-D-glucosyltransferase
13-beta-D-GLUCOSYLOXYDOCOSANOATE-TRANS-GLUCOSE (rxn19818): 13-beta-D-Glucosyloxydocosanoate + UDP-GLUCOSE <=> UDP + H+ + 13-Sophorosyloxydocosanoic acid. EC 2.4.1.158; dG'0 -2.1 +/- 0.5 kcal/mol (eQuilibrator); MetaCyc GLUCOSYLOXYDOCOSANOATE-TRANS-RXN
UDP-glucose:13-hydroxydocosanoic acid glucosyltransferase (rxn19914): 13-Hydroxydocosanoate + UDP-GLUCOSE <=> UDP + H+ + 13-beta-D-Glucosyloxydocosanoate. EC 2.4.1.158; dG'0 -2.6 +/- 0.5 kcal/mol (eQuilibrator); MetaCyc HYDROXYDOCOSANOATE-TRANS-RXN; also called 13-glucosyloxydocosanoate 2'-beta-glucosyltransferase; 13-hydroxydocosanoate 13-beta-glucosyltransferase; UDP-glucose-13-hydroxydocosanoate glucosyltransferase; UDP-glucose:13-hydroxydocosanoate 13-beta-D-glucosyltransferase
13-beta-D-GLUCOSYLOXYDOCOSANOATE-TRANS-GLUCOSE (rxn36733): UDP-glucose + 13-beta-D-Glucosyloxydocosanoate <=> UDP + H+ + 13-Sophorosyloxydocosanoic acid. EC 2.4.1.158; dG'0 -1.4 +/- 0.6 kcal/mol (eQuilibrator); MetaCyc GLUCOSYLOXYDOCOSANOATE-TRANS-RXN
UDP-L-rhamnose:flavonol-3-O-D-glucoside L-rhamnosyltransferase (rxn02736): UDP-L-rhamnose + Flavonol 3-O-D-glucoside <=> UDP + Flavonol 3-O-[beta-L-rhamnosyl-(1->6)-beta-D-glucoside]. EC 2.4.1.159; not balanced as written (MI:H:1/O:3|CI:-1)
UDP-L-rhamnose:flavonol-3-O-D-glucoside L-rhamnosyltransferase (rxn03351): UDP-L-rhamnose + Isotrifoliin <=> UDP + H+ + Rutin. EC 2.4.1.159; dG'0 -5.3 +/- 0.6 kcal/mol (eQuilibrator); KEGG R04900
UDP-L-rhamnose:flavonol-3-O-D-glucoside L-rhamnosyltransferase (rxn11579): UDP-L-rhamnose + Flavonol 3-O-D-glucoside <=> UDP + H+ + Flavonol 3-O-rutinoside. EC 2.4.1.159; dG'0 -3.6 +/- 0.5 kcal/mol (eQuilibrator); KEGG R03880
UDP-rhamnose:flavonol 3-O-glucoside rhamnosyltransferase (rxn17535): UDP-L-rhamnose + Flavonol-3-O-D-Glucosides <=> UDP + Flavonol-3-O-L-Rham-16-D-Glus. EC 2.4.1.159; MetaCyc 2.4.1.159-RXN; also called UDP-L-rhamnose:flavonol-3-O-D-glucoside 6''-O-L-rhamnosyltransferase; flavonol-3-O-glucoside L-rhamnosyltransferase; uridine diphosphorhamnose-flavonol 3-O-glucoside rhamnosyltransferase; not balanced as written (MI:H:-5/R:4|CI:-1)
RXN-8449.c (rxn24931): UDP-L-rhamnose + glucosyl 3-quercetin <=> UDP + H+ + Rutin. EC 2.4.1.159; dG'0 -3.7 +/- 0.5 kcal/mol (eQuilibrator); MetaCyc RXN-8449
UDP-glucose:pyridoxine 5'-O-beta-D-glucosyltransferase (rxn01399): UDP-glucose + Pyridoxol <=> UDP + H+ + 5'-O-beta-D-Glucosylpyridoxine. EC 2.4.1.160; dG'0 -2.4 +/- 0.8 kcal/mol (eQuilibrator); KEGG R01912; MetaCyc 2.4.1.160-RXN; Rhea 20177, 20178, 20179, 20180; also called UDP-glucose-pyridoxine glucosyltransferase; UDP-glucose:pyridoxine 5'-O-beta-glucosyltransferase; UDPglucose:pyridoxine 5'-O-beta-D-glucosyltransferase; pyridoxine 5'-O-beta-D-glucosyltransferase
uridine diphosphoglucose-pyridoxine 5'-beta-glucosyltransferase (rxn17536): Pyridoxol + UDP-GLUCOSE <=> UDP + H+ + 5'-O-beta-D-Glucosylpyridoxine. EC 2.4.1.160; dG'0 -3.0 +/- 0.7 kcal/mol (eQuilibrator); MetaCyc 2.4.1.160-RXN; also called UDP-glucose-pyridoxine glucosyltransferase; UDP-glucose:pyridoxine 5'-O-beta-D-glucosyltransferase; UDP-glucose:pyridoxine 5'-O-beta-glucosyltransferase; pyridoxine 5'-O-beta-D-glucosyltransferase
UDP-N-acetyl-D-glucosamine:D-galactosyl-1,4-N-acetyl-beta-D-glucosaminyl-1,3-beta-D-galactosyl-1,4-beta-D-glucosylceramide beta-1,6-N-acetylglucosaminyltransferase (rxn03179): UDP-N-acetylglucosamine + D-Galactosyl-1,4-N-acetyl-beta-D-glucosaminyl-1,3-beta-D-galactosyl- 1,4-beta-D-glucosylceramide <=> UDP + H+ + N-Acetyl-D-glucosaminyl-1,6-beta-D-galactosyl-1,4-N-acetyl-beta-D- glucosaminyl-1,3-beta-D-galactosyl-1,4-beta-D-glucosylceramide. EC 2.4.1.163, 2.4.1.164; KEGG R04654; also called UDP-N-acetyl-D-glucosamine:D-galactosyl-1,4-N-acetyl-beta-D-; beta-1,6-N-acetylglucosaminyltransferase; glucosaminyl-1,3-beta-D-galactosyl-1,4-beta-D-glucosylceramide
poly-N-acetyllactosamine extension enzyme (rxn17537): UDP-N-acetylglucosamine + Lactotetraosylceramides <=> UDP + H+ + N-ACETYL-D-GLUCOSAMINYL-13-BETA-D-GALAC. EC 2.4.1.163; MetaCyc 2.4.1.163-RXN; also called UDP-N-acetyl-D-glucosamine:beta-D-galactosyl-(1->4)-N-acetyl-beta-D-glucosaminyl-(1->3)-beta-D-galactosyl-(1->4)-beta-D-glucosyl-(1&harr,1)-ceramide 3-beta-N-acetylglucosaminyltransferase; UDP-N-acetyl-D-glucosamine:beta-D-galactosyl-1,4-N-acetyl-beta-D-glucosaminyl-1,3-beta-D-galactosyl-1,4-beta-D-glucosylceramide beta-1,3-acetylglucosaminyltransferase; beta-galactosyl-N-acetylglucosaminylgalactosylglucosyl-ceramide beta-1,3-acetylglucosaminyltransferase; uridine diphosphoacetylglucosamine-acetyllactosaminide beta1->3-acetylglucosaminyltransferase
uridine diphosphoacetylglucosamine-acetyllactosaminide beta1->6-acetylglucosaminyltransferase (rxn17538): UDP-N-acetylglucosamine + Lactotetraosylceramides <=> UDP + H+ + N-ACETYL-D-GLUCOSAMINYL-ETCETERA-GLUCOSY. EC 2.4.1.164; MetaCyc 2.4.1.164-RXN; also called UDP-N-acetyl-D-glucosamine:D-galactosyl-(1->4)-N-acetyl-beta-D-glucosaminyl-(1->3)-beta-D-galactosyl-(1->4)-beta-D-glucosyl(1&harr,1)ceramide 6-beta-N-acetylglucosaminyltransferase; UDP-N-acetyl-D-glucosamine:D-galactosyl-(1->4)-N-acetyl-beta-D-glucosaminyl-(1->3)-beta-D-galactosyl-(1->4)-beta-D-glucosyl-(1&harr,1)-ceramide 6-beta-N-acetylglucosaminyltransferase; UDP-N-acetyl-D-glucosamine:D-galactosyl-1,4-N-acetyl-beta-D-glucosaminyl-1,3-beta-D-galactosyl-1,4-beta-D-glucosylceramide beta-1,6-N-acetylglucosaminyltransferase; galactosyl-N-acetylglucosaminylgalactosylglucosyl-ceramide beta-1,6-N-acetylglucosaminyltransferase
UDP-N-Acetyl-D-galactosamine:N-acetylneuraminyl-2,3-alpha-D-galactosyl1,4-beta-D-glucosylceramide beta-1,4-N-acetyl-galactosaminyltransferase (rxn15481): UDP-N-acetyl-D-galactosamine + GM3 <=> UDP + H+ + N-Acetyl-D-galactosaminyl-1,4-beta-N-acetylneuraminyl-2,3-alpha-D-galactosyl-1,4-beta-D-glucosylceramide. EC 2.4.1.165; KEGG R04615; MetaCyc 2.4.1.165-RXN; also called N-acetylneuraminylgalactosylglucosylceramide beta-1,4-N-acetylgalactosaminyltransferase; UDP-N-acetyl-D-galactosamine:N-acetylneuraminyl-(2->3)-alpha-D-galactosyl-(1->4)-beta-D-glucosyl(1&harr,1)ceramide 4-beta-N-acetylgalactosaminyltransferase; UDP-N-acetyl-D-galactosamine:N-acetylneuraminyl-(2->3)-alpha-D-galactosyl-(1->4)-beta-D-glucosyl-(1&harr,1)-ceramide 4-beta-N-acetylgalactosaminyltransferase; UDP-N-acetyl-D-galactosamine:N-acetylneuraminyl-2,3-alpha-D-galactosyl-1,4-beta-D-glucosylceramide beta-1,4-N-acetylgalactosaminyltransferase
unnamed reaction (rxn46206): GM3 + UDP-GalNAc <=> UDP + H+ + N-Acetyl-D-galactosaminyl-1,4-beta-N-acetylneuraminyl-2,3-alpha-D-galactosyl-1,4-beta-D-glucosylceramide. EC 2.4.1.165; MetaCyc 2.4.1.165-RXN
raffinose:raffinose 1F-alpha-D-galactosyltransferase (rxn00031): 2 Melitose <=> Sucrose + 1F-alpha-D-Galactosylraffinose. EC 2.4.1.166; KEGG R00039; MetaCyc 2.4.1.166-RXN; also called Raffinose:raffinose alpha-D-galactosyltransferase; raffinose (raffinose donor) galactosyltransferase; raffinose-raffinose alpha-galactosyltransferase; raffinose-raffinose alpha-galactotransferase
raffinose:raffinose 3F-alpha-D-galactosyltransferase (rxn13958): 2 Melitose <=> Sucrose + 3F-alpha-D-Galactosylraffinose. EC 2.4.1.166; KEGG R08616; MetaCyc RXN-15224
RXN-11490.c (rxn21869): 2 Melitose <=> Sucrose + lychnose. EC 2.4.1.166; MetaCyc RXN-11490; Rhea 14125, 14126, 14127, 14128
UDP-galactose:sucrose 6F-alpha-D-galactosyltransferase (rxn00581): UDP-galactose + Sucrose <=> UDP + H+ + Planteose. EC 2.4.1.167; dG'0 -5.2 +/- 1.8 kcal/mol (dGPredictor); KEGG R00809, R06130; MetaCyc 2.4.1.167-RXN; also called UDP-alpha-D-galactose:sucrose 6F-alpha-D-galactosyltransferase; UDPgalactose:sucrose 6F-alpha-D-galactosyltransferase; UDPgalactose:sucrose 6fru-alpha-galactosyltransferase; sucrose 6F-alpha-galactosyltransferase
unnamed reaction (rxn46059): Sucrose + UDP-D-galactopyranose <=> UDP + H+ + Planteose. EC 2.4.1.167; MetaCyc 2.4.1.167-RXN; Rhea 10088, 10089, 10090, 10091
UDP-glucose:isoflavone 7-O-beta-D-glucosyltransferase (rxn02099): UDP-glucose + Genistein <=> UDP + Genistin. EC 2.4.1.170; KEGG R02932; Rhea 56056, 56057, 56058, 56059
UDP-glucose:isoflavone 7-O-beta-D-glucosyltransferase (rxn04610): UDP-glucose + Biochanin A <=> UDP + Biochanin A-beta-D-glucoside. EC 2.4.1.170; KEGG R06795; MetaCyc RXN-4702; Rhea 55416, 55417, 55418, 55419
UDP-glucose:isoflavone 7-O-beta-D-glucosyltransferase (rxn05076): UDP-glucose + Isoflavone => UDP + Isoflavone 7-O-beta-D-glucoside. EC 2.4.1.170; KEGG R07332; not balanced as written (MI:H:-1/O:1|CI:-1)
UDP-glucose:isoflavone 7-O-beta-D-glucosyltransferase (rxn07532): UDP-glucose + Glycitein <=> UDP + Glycitin. EC 2.4.1.170; KEGG R07718
UDP-glucose:isoflavone 7-O-beta-D-glucosyltransferase (rxn07534): UDP-glucose + Daidzein <=> UDP + Daidzin. EC 2.4.1.170; KEGG R07720; MetaCyc RXN-3584; Rhea 56048, 56049, 56050, 56051
UDP-glucose:isoflavone 7-O-beta-D-glucosyltransferase (rxn07543): UDP-glucose + Formononetin <=> UDP + Ononin. EC 2.4.1.170; KEGG R07729; MetaCyc RXN-4761; Rhea 17497, 17498, 17499, 17500
UDP-glucose:isoflavone 7-O-beta-D-glucosyltransferase (rxn07554): UDP-glucose + (-)-Medicarpin => UDP + H+ + (-)-Medicocarpin. EC 2.4.1.170; dG'0 -18.4 +/- 0.5 kcal/mol (eQuilibrator); KEGG R07740; MetaCyc RXN-4201
UDP-glucose:isoflavone 7-O-beta-D-glucosyltransferase (rxn07567): UDP-glucose + (-)-Maackiain => UDP + H+ + Trifolirhizin. EC 2.4.1.170; dG'0 -18.4 +/- 0.5 kcal/mol (eQuilibrator); KEGG R07753; MetaCyc RXN-4319
uridine diphosphoglucose-isoflavone 7-O-glucosyltransferase (rxn19947): Isoflavones + UDP-GLUCOSE <=> UDP + Isoflavone-7-O-B-D-glucosides. EC 2.4.1.170; MetaCyc ISOFLAVONE-7-O-GLUCOSYLTRANSFERASE-RXN; also called UDP-glucose:isoflavone 7-O-beta-D-glucosyltransferase; UDPglucose-favonoid 7-O-glucosyltransferase; UDPglucose:isoflavone 7-O-glucosyltransferase; isoflavone 7-O-glucosyltransferase; not balanced as written (MI:O:1/R:-1|CI:-1)
RXN-3581.c (rxn23861): Genistein + UDP-GLUCOSE <=> UDP + H+ + genistin. EC 2.4.1.170; MetaCyc RXN-3581
RXN-3584.c (rxn23863): Daidzein + UDP-GLUCOSE <=> UDP + Daidzin. EC 2.4.1.170; MetaCyc RXN-3584
RXN-4201.c (rxn23895): (-)-Medicarpin + UDP-GLUCOSE => UDP + H+ + (-)-Medicocarpin. EC 2.4.1.170; dG'0 -19.1 +/- 0.4 kcal/mol (eQuilibrator); MetaCyc RXN-4201
RXN-4319.c (rxn23928): (-)-Maackiain + UDP-GLUCOSE => UDP + H+ + Trifolirhizin. EC 2.4.1.170; dG'0 -19.1 +/- 0.4 kcal/mol (eQuilibrator); MetaCyc RXN-4319
RXN-4702.c (rxn23972): Biochanin A + UDP-GLUCOSE <=> UDP + Biochanin A-beta-D-glucoside. EC 2.4.1.170; MetaCyc RXN-4702
RXN-4761.c (rxn24007): Formononetin + UDP-GLUCOSE <=> UDP + Ononin. EC 2.4.1.170; MetaCyc RXN-4761
RXN-3581.c.metaexp.CPD-12575 (rxn37237): UDP-glucose + Genistein <=> UDP + H+ + genistin. EC 2.4.1.170; MetaCyc RXN-3581
UDPglucose:methyl-ONN-azoxymethanol beta-D-glucosyltransferase (rxn02530): UDP-glucose + CH3-N(O)=N-CH2OH <=> UDP + H+ + Cycasin. EC 2.4.1.171; dG'0 -3.0 +/- 0.6 kcal/mol (eQuilibrator); KEGG R03547; MetaCyc 2.4.1.171-RXN; also called UDP-glucose-methylazoxymethanol glucosyltransferase; UDP-glucose:methyl-ONN-azoxymethanol beta-D-glucosyltransferase; cycasin synthase; methyl-ONN-azoxymethanol beta-D-glucosyltransferase
methyl-ONN-azoxymethanol beta-D-glucosyltransferase (rxn17539): CH3-N(O)=N-CH2OH + UDP-GLUCOSE <=> UDP + H+ + Cycasin. EC 2.4.1.171; dG'0 -3.6 +/- 0.5 kcal/mol (eQuilibrator); MetaCyc 2.4.1.171-RXN; also called UDP-glucose-methylazoxymethanol glucosyltransferase; UDP-glucose:methyl-ONN-azoxymethanol beta-D-glucosyltransferase; cycasin synthase; uridine diphosphoglucose-methylazoxymethanol glucosyltransferase
UDPglucose:salicyl-alcohol beta-D-glucosyltransferase (rxn02538): UDP-glucose + Saligenin => UDP + H+ + Salicin. EC 2.4.1.172; dG'0 -18.4 +/- 0.5 kcal/mol (eQuilibrator); KEGG R03558; MetaCyc SALICYL-ALCOHOL-GLUCOSYLTRANSFERASE-RXN; Rhea 11512, 11513, 11514, 11515; also called UDP-glucose:salicyl-alcohol beta-D-glucosyltransferase; UDPglucose:salicyl alcohol phenyl-glucosyltransferase; salicyl-alcohol beta-D-glucosyltransferase; uridine diphosphoglucose-salicyl alcohol 2-glucosyltransferase
UDPglucose:salicyl alcohol phenyl-glucosyltransferase (rxn27098): Saligenin + UDP-GLUCOSE => UDP + H+ + Salicin. EC 2.4.1.172; dG'0 -19.1 +/- 0.4 kcal/mol (eQuilibrator); MetaCyc SALICYL-ALCOHOL-GLUCOSYLTRANSFERASE-RXN; also called UDP-glucose:salicyl-alcohol beta-D-glucosyltransferase; salicyl-alcohol beta-D-glucosyltransferase; uridine diphosphoglucose-salicyl alcohol 2-glucosyltransferase
UDPglucose:sterol 3-O-beta-D-glucosyltransferase (rxn01525): UDP-glucose + Sterol <=> UDP + H+ + Sterol 3-beta-D-glucoside. EC 2.4.1.173; dG'0 -1.4 +/- 0.6 kcal/mol (eQuilibrator); KEGG R02113
UDPglucose:sterol 3-O-beta-D-glucosyltransferase (rxn15301): UDP-glucose + 3beta-Hydroxysterol <=> UDP + H+ + Sterol 3-beta-D-glucoside. EC 2.4.1.173; dG'0 -1.4 +/- 0.6 kcal/mol (eQuilibrator); KEGG R02113
UDP-glucose:sterol 3-O-beta-D-glucosyltransferase (rxn22406): Solasodine + UDP-GLUCOSE <=> UDP + H+ + beta-D-glucopyranoside, (3beta,22alpha,25R)-spirosol-5-en-3-yl. EC 2.4.1.173; dG'0 -2.1 +/- 0.5 kcal/mol (eQuilibrator); MetaCyc RXN-12123
UDP-glucose:sterol 3-O-beta-D-glucosyltransferase (rxn22408): Brassicasterol + UDP-GLUCOSE <=> UDP + H+ + 3-O-beta-D-brassicasterol-glucoside. EC 2.4.1.173; dG'0 -2.1 +/- 0.5 kcal/mol (eQuilibrator); MetaCyc RXN-12125
UDP-glucose:sterol 3-O-beta-D-glucosyltransferase (rxn22410): Brassicasterol + UDP-GLUCOSE <=> UDP + H+ + 3-O-beta-D-brassicasterol-glucoside. EC 2.4.1.173; dG'0 -2.1 +/- 0.5 kcal/mol (eQuilibrator); MetaCyc RXN-12125; obsolete duplicate of rxn22408, rxn28209
UDP-glucose:sterol 3-O-beta-D-glucosyltransferase (rxn22412): Stigmasterol + UDP-GLUCOSE <=> UDP + H+ + 3-O-beta-D-glucopyranosylstigmasterol. EC 2.4.1.173; dG'0 -2.1 +/- 0.5 kcal/mol (eQuilibrator); MetaCyc RXN-12126
UDP-glucose:sterol 3-O-beta-D-glucosyltransferase (rxn22414): Stigmasterol + UDP-GLUCOSE <=> UDP + H+ + 3-O-beta-D-glucopyranosylstigmasterol. EC 2.4.1.173; dG'0 -2.1 +/- 0.5 kcal/mol (eQuilibrator); MetaCyc RXN-12126; obsolete duplicate of rxn22412, rxn28211
UDP-glucose:sterol 3-O-beta-D-glucosyltransferase (rxn22416): Cholesterol + UDP-GLUCOSE <=> UDP + H+ + Cholesteryl-beta-D-glucoside. EC 2.4.1.173; dG'0 -2.1 +/- 0.5 kcal/mol (eQuilibrator); MetaCyc RXN-12127
UDP-glucose:sterol 3-O-beta-D-glucosyltransferase (rxn22418): Cholesterol + UDP-GLUCOSE <=> UDP + H+ + Cholesteryl-beta-D-glucoside. EC 2.4.1.173; dG'0 -2.1 +/- 0.5 kcal/mol (eQuilibrator); MetaCyc RXN-12127; obsolete duplicate of rxn22416, rxn28213
UDP-glucose:sterol 3-O-beta-D-glucosyltransferase (rxn22420): Sitosterol + UDP-GLUCOSE <=> UDP + H+ + 3-O-beta-D-glucosyl-beta-sitosterol. EC 2.4.1.173; dG'0 -2.1 +/- 0.5 kcal/mol (eQuilibrator); MetaCyc RXN-12128
UDP-glucose:sterol 3-O-beta-D-glucosyltransferase (rxn22422): Sitosterol + UDP-GLUCOSE <=> UDP + H+ + 3-O-beta-D-glucosyl-beta-sitosterol. EC 2.4.1.173; dG'0 -2.1 +/- 0.5 kcal/mol (eQuilibrator); MetaCyc RXN-12128; obsolete duplicate of rxn22420, rxn28215
UDPG:sterol glucosyltransferase (rxn27220): Sterols + UDP-GLUCOSE <=> UDP + H+ + O-Glucosylsterols. EC 2.4.1.173; MetaCyc STEROL-GLUCOSYLTRANSFERASE-RXN; also called UDP-glucose-sterol beta-glucosyltransferase; UDP-glucose-sterol glucosyltransferase; UDP-glucose:sterol 3-O-beta-D-glucosyltransferase; UDPG-SGTase
UDPG:sterol glucosyltransferase (rxn27221): Sterols + UDP-GLUCOSE <=> UDP + H+ + O-Glucosylsterols. EC 2.4.1.173; MetaCyc STEROL-GLUCOSYLTRANSFERASE-RXN; also called UDP-glucose-sterol beta-glucosyltransferase; UDP-glucose-sterol glucosyltransferase; UDP-glucose:sterol 3-O-beta-D-glucosyltransferase; UDPG-SGTase; obsolete duplicate of rxn27220, rxn28989
UDP-glucose:sterol 3-O-beta-D-glucosyltransferase (rxn28209): Brassicasterol + UDP-GLUCOSE <=> UDP + H+ + 3-O-beta-D-brassicasterol-glucoside. EC 2.4.1.173; dG'0 -2.1 +/- 0.5 kcal/mol (eQuilibrator); MetaCyc RXN-12125; obsolete duplicate of rxn22408, rxn22410
UDP-glucose:sterol 3-O-beta-D-glucosyltransferase (rxn28211): Stigmasterol + UDP-GLUCOSE <=> UDP + H+ + 3-O-beta-D-glucopyranosylstigmasterol. EC 2.4.1.173; dG'0 -2.1 +/- 0.5 kcal/mol (eQuilibrator); MetaCyc RXN-12126; obsolete duplicate of rxn22412, rxn22414
UDP-glucose:sterol 3-O-beta-D-glucosyltransferase (rxn28213): Cholesterol + UDP-GLUCOSE <=> UDP + H+ + Cholesteryl-beta-D-glucoside. EC 2.4.1.173; dG'0 -2.1 +/- 0.5 kcal/mol (eQuilibrator); MetaCyc RXN-12127; obsolete duplicate of rxn22416, rxn22418
UDP-glucose:sterol 3-O-beta-D-glucosyltransferase (rxn28215): Sitosterol + UDP-GLUCOSE <=> UDP + H+ + 3-O-beta-D-glucosyl-beta-sitosterol. EC 2.4.1.173; dG'0 -2.1 +/- 0.5 kcal/mol (eQuilibrator); MetaCyc RXN-12128; obsolete duplicate of rxn22420, rxn22422
STEROL-GLUCOSYLTRANSFERASE-RXN.v (rxn28989): Sterols + UDP-GLUCOSE <=> UDP + H+ + O-Glucosylsterols. EC 2.4.1.173; MetaCyc STEROL-GLUCOSYLTRANSFERASE-RXN; also called UDP-glucose-sterol beta-glucosyltransferase; UDP-glucose-sterol glucosyltransferase; UDP-glucose:sterol 3-O-beta-D-glucosyltransferase; UDPG-SGTase; obsolete duplicate of rxn27220, rxn27221
UDP-glucose:sterol 3-O-beta-D-glucosyltransferase (rxn37104): UDP-glucose + Solasodine <=> UDP + H+ + beta-D-glucopyranoside, (3beta,22alpha,25R)-spirosol-5-en-3-yl. EC 2.4.1.173; dG'0 -1.4 +/- 0.6 kcal/mol (eQuilibrator); MetaCyc RXN-12123, STEROL-GLUCOSYLTRANSFERASE-RXN; also called UDP-glucose-sterol beta-glucosyltransferase; UDP-glucose-sterol glucosyltransferase; UDPG-SGTase; UDPG:sterol glucosyltransferase
UDP-glucose:sterol 3-O-beta-D-glucosyltransferase (rxn37105): UDP-glucose + Brassicasterol <=> UDP + H+ + 3-O-beta-D-brassicasterol-glucoside. EC 2.4.1.173; dG'0 -1.4 +/- 0.6 kcal/mol (eQuilibrator); MetaCyc RXN-12125; Rhea 61840, 61841, 61842, 61843
UDP-glucose:sterol 3-O-beta-D-glucosyltransferase (rxn37106): UDP-glucose + Brassicasterol <=> UDP + H+ + 3-O-beta-D-brassicasterol-glucoside. EC 2.4.1.173; dG'0 -1.4 +/- 0.6 kcal/mol (eQuilibrator); MetaCyc RXN-12125; Rhea 61840, 61841, 61842, 61843; obsolete duplicate of rxn37105, rxn37711
UDP-glucose:sterol 3-O-beta-D-glucosyltransferase (rxn37107): UDP-glucose + Stigmasterol <=> UDP + H+ + 3-O-beta-D-glucopyranosylstigmasterol. EC 2.4.1.173; dG'0 -1.4 +/- 0.6 kcal/mol (eQuilibrator); MetaCyc RXN-12126; Rhea 61828, 61829, 61830, 61831
UDP-glucose:sterol 3-O-beta-D-glucosyltransferase (rxn37108): UDP-glucose + Stigmasterol <=> UDP + H+ + 3-O-beta-D-glucopyranosylstigmasterol. EC 2.4.1.173; dG'0 -1.4 +/- 0.6 kcal/mol (eQuilibrator); MetaCyc RXN-12126; Rhea 61828, 61829, 61830, 61831; obsolete duplicate of rxn37107, rxn37712
UDP-glucose:sterol 3-O-beta-D-glucosyltransferase (rxn37109): UDP-glucose + Cholesterol <=> UDP + H+ + Cholesteryl-beta-D-glucoside. EC 2.4.1.173; dG'0 -1.4 +/- 0.6 kcal/mol (eQuilibrator); MetaCyc RXN-12127; Rhea 61848, 61849, 61850, 61851
UDP-glucose:sterol 3-O-beta-D-glucosyltransferase (rxn37110): UDP-glucose + Cholesterol <=> UDP + H+ + Cholesteryl-beta-D-glucoside. EC 2.4.1.173; dG'0 -1.4 +/- 0.6 kcal/mol (eQuilibrator); MetaCyc RXN-12127; Rhea 61848, 61849, 61850, 61851; obsolete duplicate of rxn37109, rxn37713
UDP-glucose:sterol 3-O-beta-D-glucosyltransferase (rxn37111): UDP-glucose + Sitosterol <=> UDP + H+ + 3-O-beta-D-glucosyl-beta-sitosterol. EC 2.4.1.173; dG'0 -1.4 +/- 0.6 kcal/mol (eQuilibrator); MetaCyc RXN-12128; Rhea 61832, 61833, 61834, 61835
UDP-glucose:sterol 3-O-beta-D-glucosyltransferase (rxn37112): UDP-glucose + Sitosterol <=> UDP + H+ + 3-O-beta-D-glucosyl-beta-sitosterol. EC 2.4.1.173; dG'0 -1.4 +/- 0.6 kcal/mol (eQuilibrator); MetaCyc RXN-12128; Rhea 61832, 61833, 61834, 61835; obsolete duplicate of rxn37111, rxn37714
UDPG:sterol glucosyltransferase (rxn37561): UDP-glucose + Solasodine <=> UDP + H+ + beta-D-glucopyranoside, (3beta,22alpha,25R)-spirosol-5-en-3-yl. EC 2.4.1.173; dG'0 -1.4 +/- 0.6 kcal/mol (eQuilibrator); MetaCyc RXN-12123, STEROL-GLUCOSYLTRANSFERASE-RXN; also called UDP-glucose-sterol beta-glucosyltransferase; UDP-glucose-sterol glucosyltransferase; UDP-glucose:sterol 3-O-beta-D-glucosyltransferase; UDPG-SGTase; obsolete duplicate of rxn37104, rxn37860
UDP-glucose:sterol 3-O-beta-D-glucosyltransferase (rxn37709): Solasodine + UDP-GLUCOSE <=> UDP + H+ + beta-D-glucopyranoside, (3beta,22alpha,25R)-spirosol-5-en-3-yl. EC 2.4.1.173; dG'0 -2.1 +/- 0.5 kcal/mol (eQuilibrator); MetaCyc RXN-12123; obsolete duplicate of rxn22406, rxn37710
UDP-glucose:sterol 3-O-beta-D-glucosyltransferase (rxn37710): Solasodine + UDP-GLUCOSE <=> UDP + H+ + beta-D-glucopyranoside, (3beta,22alpha,25R)-spirosol-5-en-3-yl. EC 2.4.1.173; dG'0 -2.1 +/- 0.5 kcal/mol (eQuilibrator); MetaCyc RXN-12123; obsolete duplicate of rxn22406, rxn37709
UDP-glucose:sterol 3-O-beta-D-glucosyltransferase (rxn37711): UDP-glucose + Brassicasterol <=> UDP + H+ + 3-O-beta-D-brassicasterol-glucoside. EC 2.4.1.173; dG'0 -1.4 +/- 0.6 kcal/mol (eQuilibrator); MetaCyc RXN-12125; Rhea 61840, 61841, 61842, 61843; obsolete duplicate of rxn37105, rxn37106
UDP-glucose:sterol 3-O-beta-D-glucosyltransferase (rxn37712): UDP-glucose + Stigmasterol <=> UDP + H+ + 3-O-beta-D-glucopyranosylstigmasterol. EC 2.4.1.173; dG'0 -1.4 +/- 0.6 kcal/mol (eQuilibrator); MetaCyc RXN-12126; Rhea 61828, 61829, 61830, 61831; obsolete duplicate of rxn37107, rxn37108
UDP-glucose:sterol 3-O-beta-D-glucosyltransferase (rxn37713): UDP-glucose + Cholesterol <=> UDP + H+ + Cholesteryl-beta-D-glucoside. EC 2.4.1.173; dG'0 -1.4 +/- 0.6 kcal/mol (eQuilibrator); MetaCyc RXN-12127; Rhea 61848, 61849, 61850, 61851; obsolete duplicate of rxn37109, rxn37110
UDP-glucose:sterol 3-O-beta-D-glucosyltransferase (rxn37714): UDP-glucose + Sitosterol <=> UDP + H+ + 3-O-beta-D-glucosyl-beta-sitosterol. EC 2.4.1.173; dG'0 -1.4 +/- 0.6 kcal/mol (eQuilibrator); MetaCyc RXN-12128; Rhea 61832, 61833, 61834, 61835; obsolete duplicate of rxn37111, rxn37112
STEROL-GLUCOSYLTRANSFERASE-RXN.v.araexp.CPD-12575_CPD-13080_CPD-13081 (rxn37860): UDP-glucose + Solasodine <=> UDP + H+ + beta-D-glucopyranoside, (3beta,22alpha,25R)-spirosol-5-en-3-yl. EC 2.4.1.173; dG'0 -1.4 +/- 0.6 kcal/mol (eQuilibrator); MetaCyc RXN-12123, STEROL-GLUCOSYLTRANSFERASE-RXN; also called UDP-glucose-sterol beta-glucosyltransferase; UDP-glucose-sterol glucosyltransferase; UDP-glucose:sterol 3-O-beta-D-glucosyltransferase; UDPG-SGTase; obsolete duplicate of rxn37104, rxn37561
N-acetylgalactosaminyltransferase I (rxn17540): UDP-N-acetyl-D-galactosamine + GLUCURONYL-ETCETERA-GALACTOSYLPROTEOGLYC <=> UDP + H+ + ACETYL-ETCETERA-GALACTOSYLPROTEOGLYCAN. EC 2.4.1.174; MetaCyc 2.4.1.174-RXN; also called UDP-N-acetyl-D-galactosamine:D-glucuronyl-(1->3)-beta-D-galactosyl-proteoglycan 4-beta-N-acetylgalactosaminyltransferase; UDP-N-acetyl-D-galactosamine:D-glucuronyl-1,3-beta-D-galactosyl-proteoglycan beta-1,4-N-acetylgalactosaminyltransferase; glucuronylgalactosylproteoglycan 4-beta-N-acetylgalactosaminyltransferase; glucuronylgalactosylproteoglycan beta-1,4-N-acetylgalactosaminyltransferase; not balanced as written (CPDFORMERROR)
N-acetylgalactosaminyltransferase I (rxn17541): UDP-N-acetyl-D-galactosamine + GLUCURONYL-ETCETERA-GALACTOSYLPROTEOGLYC <=> UDP + H+ + ACETYL-ETCETERA-GALACTOSYLPROTEOGLYCAN. EC 2.4.1.174; MetaCyc 2.4.1.174-RXN; also called UDP-N-acetyl-D-galactosamine:D-glucuronyl-(1->3)-beta-D-galactosyl-proteoglycan 4-beta-N-acetylgalactosaminyltransferase; UDP-N-acetyl-D-galactosamine:D-glucuronyl-1,3-beta-D-galactosyl-proteoglycan beta-1,4-N-acetylgalactosaminyltransferase; glucuronylgalactosylproteoglycan 4-beta-N-acetylgalactosaminyltransferase; glucuronylgalactosylproteoglycan beta-1,4-N-acetylgalactosaminyltransferase; not balanced as written (CPDFORMERROR); obsolete duplicate of rxn17540
glucuronylgalactosylproteoglycan 4-beta-N-acetylgalactosaminyltransferase (rxn21953): UDP-N-acetyl-D-galactosamine + GlcA-Gal-Gal-Xyl-Proteins <=> UDP + H+ + GalNAc-GlcA-Gal-Gal-Xyl-Proteins. EC 2.4.1.174; MetaCyc RXN-11567
glucuronylgalactosylproteoglycan 4-beta-N-acetylgalactosaminyltransferase (rxn21954): UDP-N-acetyl-D-galactosamine + GlcA-Gal-Gal-Xyl-Proteins <=> UDP + H+ + GalNAc-GlcA-Gal-Gal-Xyl-Proteins. EC 2.4.1.174; MetaCyc RXN-11567; obsolete duplicate of rxn21953
unnamed reaction (rxn44129): GlcA-Gal-Gal-Xyl-Proteins + UDP-GalNAc <=> UDP + H+. EC 2.4.1.174; MetaCyc 2.4.1.174-RXN; not balanced as written (MI:C:-34/H:-54/N:-2/O:-27/R:-2)
UDP-N-acetyl-D-galactosamine:D-glucuronyl-N-acetyl-1,3-beta-D-galactosaminylproteoglycan beta-1,4-N-acetylgalactosaminyltransferase (rxn06741): UDP-N-acetyl-D-galactosamine + D-Glucuronyl-N-acetyl-1,3-beta-D-galactosaminylproteoglycan <=> UDP + H+ + N-Acetyl-beta-D-galactosaminyl-1,4-beta-D-glucuronyl-N-acetyl-1,3- beta-D-galactosaminylproteoglycan. EC 2.4.1.175; KEGG R04603; also called UDP-N-acetyl-D-galactosamine:D-glucuronyl-N-acetyl-1,3-beta-D-; beta-1,4-N-acetylgalactosaminyltransferase; galactosaminylproteoglycan
uridine diphosphoacetylgalactosamine-chondroitin acetylgalactosaminyltransferase II (rxn17542): UDP-N-acetyl-D-galactosamine + CPD-8592 <=> UDP + H+ + GalNAc-chondroitin-dermatan. EC 2.4.1.175; MetaCyc 2.4.1.175-RXN; also called N-acetylgalactosaminyltransferase II; UDP-N-acetyl-D-galactosamine:D-glucuronyl-N-acetyl-1,3-beta-D-galactosaminylproteoglycan beta-1,4-N-acetylgalactosaminyltransferase; UDP-N-acetyl-D-galactosamine:beta-D-glucuronosyl-(1->3)-N-acetyl-beta-D-galactosaminyl-proteoglycan 4-beta-N-acetylgalactosaminyltransferase; chondroitin synthase; not balanced as written (MI:C:-6/H:-7/O:-6|CI:1)
uridine diphosphoacetylgalactosamine-chondroitin acetylgalactosaminyltransferase II (rxn17543): UDP-N-acetyl-D-galactosamine + CPD-8592 <=> UDP + H+ + GalNAc-chondroitin-dermatan. EC 2.4.1.175; MetaCyc 2.4.1.175-RXN; also called N-acetylgalactosaminyltransferase II; UDP-N-acetyl-D-galactosamine:D-glucuronyl-N-acetyl-1,3-beta-D-galactosaminylproteoglycan beta-1,4-N-acetylgalactosaminyltransferase; UDP-N-acetyl-D-galactosamine:beta-D-glucuronosyl-(1->3)-N-acetyl-beta-D-galactosaminyl-proteoglycan 4-beta-N-acetylgalactosaminyltransferase; chondroitin synthase; not balanced as written (MI:C:-6/H:-7/O:-6|CI:1); obsolete duplicate of rxn17542
unnamed reaction (rxn42167): UDP-GalNAc + GlcA-GalNAc-GlcA-Gal-Gal-Xyl-Proteins <=> UDP + H+ + GalNAc-GlcA-GalNAc-GlcA-Gal-Gal-Xyl-Pr. EC 2.4.1.175; MetaCyc RXN-16325
UDPglucose:gibberellin 2-O-beta-D-glucosyltransferase (rxn02614): UDP-glucose + Gibberellin <=> UDP + H+ + Gibberellin 2-O-beta-D-glucoside. EC 2.4.1.176; KEGG R03680; MetaCyc GIBBERELLIN-BETA-GLUCOSYLTRANSFERASE-RXN; also called UDP-glucose:gibberellin 2-O-beta-D-glucosyltransferase; gibberellin beta-D-glucosyltransferase; uridine diphosphoglucose-gibberellate 3-O-glucosyltransferase; uridine diphosphoglucose-gibberellate 7-glucosyltransferase
UDPglucose:gibberellin 2-O-beta-D-glucosyltransferase (rxn11572): UDP-glucose + Gibberellin 1 <=> UDP + 3 H+ + Gibberellin 2-O-beta-D-glucoside. EC 2.4.1.176; not balanced as written (CI:2)
UDP-glucose:gibberellin 2-O-beta-D-glucosyltransferase (rxn19773): Gibberellin + UDP-GLUCOSE <=> UDP + H+ + Gibberellin 2-O-beta-D-glucoside. EC 2.4.1.176; MetaCyc GIBBERELLIN-BETA-GLUCOSYLTRANSFERASE-RXN; also called gibberellin beta-D-glucosyltransferase; uridine diphosphoglucose-gibberellate 3-O-glucosyltransferase; uridine diphosphoglucose-gibberellate 7-glucosyltransferase
unnamed reaction (rxn43757): UDP-glucose + Gibberellin + Donor-H2 <=> UDP + H+ + Gibberellin 2-O-beta-D-glucoside + Acceptor. EC 2.4.1.176; MetaCyc GIBBERELLIN-BETA-GLUCOSYLTRANSFERASE-RXN; not balanced as written (CPDFORMERROR)
UDPglucose:trans-cinnamate beta-D-glucosyltransferase (rxn01614): UDP-glucose + (E)-Cinnamate <=> UDP + trans-Cinnamoyl beta-D-glucoside. EC 2.4.1.177; dG'0 1.0 +/- 2.1 kcal/mol (dGPredictor); KEGG R02256; MetaCyc CINNAMATE-GLUCOSYLTRANSFERASE-RXN; Rhea 13437, 13438, 13439, 13440; also called UDP-glucose:trans-cinnamate beta-D-glucosyltransferase; UDPG:t-cinnamate glucosyltransferase; cinnamate beta-D-glucosyltransferase; uridine diphosphoglucose-cinnamate glucosyltransferase
cinnamate beta-D-glucosyltransferase (rxn19310): (E)-Cinnamate + UDP-GLUCOSE <=> UDP + trans-Cinnamoyl beta-D-glucoside. EC 2.4.1.177; MetaCyc CINNAMATE-GLUCOSYLTRANSFERASE-RXN; also called UDP-glucose:trans-cinnamate beta-D-glucosyltransferase; UDPG:t-cinnamate glucosyltransferase; uridine diphosphoglucose-cinnamate glucosyltransferase
UDPglucose:4-hydroxymandelonitrile glucosyltransferase (rxn01955): UDP-glucose + 4-Hydroxymandelonitrile <=> UDP + H+ + Taxiphyllin. EC 2.4.1.178; dG'0 -2.0 +/- 0.6 kcal/mol (eQuilibrator); KEGG R02709; Rhea 15961, 15962, 15963, 15964